# succinate:acceptor oxidoreductase
KEGG reaction R00412

[Equation]
Succinate + Acceptor <=> Fumarate + Reduced acceptor

[Compounds]
Acceptor (C00028)
Reduced acceptor (C00030)
Succinate (C00042, C4H6O4)
Fumarate (C00122, C4H4O4)

[Substrate-product pairs]
Succinate / Fumarate (RC00045)

[Enzymes]
(EC 1.3.99.-)

[Cross-references]
RHEA: 16360
